Curated model of A. baumannii AB5075 (BioModels MODEL2406250009): Valine, leucine and isoleucine biosynthesis
Organism: Acinetobacter baumannii AB5075
12 reactions and 12 genes.
The model assigns no subsystems; reactions are grouped by the KEGG pathway of their KEGG reaction, so a group may be only a fragment of its pathway.

1. 2-aceto-2-hydroxybutanoate synthase (ACHBS), EC 2.2.1.6
   2-Oxobutanoate + H+ + Pyruvate -> (S)-2-Aceto-2-hydroxybutanoate + CO2  (cytosol)
   Genes: ABUW_3357 or ABUW_2941 or (ABUW_3356 and ABUW_3357)

2. Acetolactate synthase (ACLS), EC 2.2.1.6
   H+ + 2 Pyruvate -> (S)-2-Acetolactate + CO2  (cytosol)
   Genes: ABUW_3357 or ABUW_2941 or (ABUW_3356 and ABUW_3357)

3. Dihydroxy-acid dehydratase (2,3-dihydroxy-3-methylbutanoate) (DHAD1), EC 4.2.1.9
   (R)-2,3-Dihydroxy-3-methylbutanoate -> 3-Methyl-2-oxobutanoate + H2O  (cytosol)
   Genes: ABUW_1881 or ABUW_0026 or ABUW_1934

4. 2-isopropylmalate synthase (IPPS), EC 2.3.3.13
   3-Methyl-2-oxobutanoate + Acetyl-CoA + H2O -> 3-Carboxy-3-hydroxy-4-methylpentanoate + Coenzyme A + H+  (cytosol)
   Genes: ABUW_3405

5. 2-isopropylmalate hydratase (IPPMIb), EC 4.2.1.33
   2-Isopropylmaleate + H2O <-> 3-Carboxy-3-hydroxy-4-methylpentanoate  (cytosol)
   Genes: ABUW_3462 and ABUW_3463

6. Valine transaminase (VALTA), EC 2.6.1.6, 2.6.1.42
   2-Oxoglutarate + L-Valine <-> 3-Methyl-2-oxobutanoate + L-Glutamate  (cytosol)
   Genes: ABUW_0587

7. Isoleucine transaminase (ILETA), EC 2.6.1.42
   2-Oxoglutarate + L-Isoleucine <-> (S)-3-Methyl-2-oxopentanoate + L-Glutamate  (cytosol)
   Genes: ABUW_0587

8. Leucine transaminase (irreversible) (LEUTAi), EC 2.6.1.67, 2.6.1.42, 2.6.1.6
   4-Methyl-2-oxopentanoate + L-Glutamate -> 2-Oxoglutarate + L-Leucine  (cytosol)
   Genes: ABUW_0587 or ABUW_3810

9. Dihydroxy-acid dehydratase (2,3-dihydroxy-3-methylpentanoate) (DHAD2), EC 4.2.1.9
   (R)-2,3-Dihydroxy-3-methylpentanoate -> (S)-3-Methyl-2-oxopentanoate + H2O  (cytosol)
   Genes: ABUW_1881 or ABUW_0026 or ABUW_1934

10. 3-isopropylmalate dehydrogenase (IPMD), EC 1.1.1.85
   3-Carboxy-2-hydroxy-4-methylpentanoate + Nicotinamide adenine dinucleotide -> 3-Carboxy-4-methyl-2-oxopentanoate + H+ + Nicotinamide adenine dinucleotide - reduced  (cytosol)
   Genes: ABUW_3460

11. 2-Oxo-4-methyl-3-carboxypentanoate decarboxylation (OMCDC), EC 1.1.1.85
   3-Carboxy-4-methyl-2-oxopentanoate + H+ -> 4-Methyl-2-oxopentanoate + CO2  (cytosol)
   Genes: none (spontaneous)

12. 3-isopropylmalate dehydratase (IPPMIa), EC 4.2.1.33
   3-Carboxy-2-hydroxy-4-methylpentanoate <-> 2-Isopropylmaleate + H2O  (cytosol)
   Genes: ABUW_3462 and ABUW_3463